Pathway figure: Signaling Pathways That Mediate Alveolar Macrophage Activation by Surfactant Protein A and IL-4
Paper: Signaling Pathways That Mediate Alveolar Macrophage Activation by Surfactant Protein A and IL-4. Belén García-Fojeda, et al. Front Immunol. 2022;13:860262. PMC9014242, F8
Possible Homo sapiens genes, matched automatically to the figure's text: JAK1, IRS2, STAT6, JAK3, PKD1, MYO18A

Caption: Schematic representation of intracellular signaling pathways of IL-4, SP-A, and IL-4+SP-A in alveolar macrophages. The binding of IL-4 to the ectodomains of IL-4Rα and γc chains results in phosphorylation of critical tyrosine residues in IL-4Rα cytosolic domain, which serves as docking sites for SH domains of intracellular signaling molecules such as STAT6 and IRS2. Once STAT6 is activated by phosphorylation, they homodimerize via their Src homology 2 domains and translocate to the nucleus, where they bind to specific DNA sequences that induce expression of genes associated with alternative activation. In parallel, efficient tyrosine phosphorylation of IRS2 triggers the PI3K/Akt pathway, associated to the plasma and/or endosomal membranes. This signaling pathway activates cell proliferation and AM alternative activation. SP-A, via the Myo18A receptor, activates PI3K, Akt, mTORC1, and PKCζ, and inactivates GSK3α/β by phosphorylation, but cannot activate arginase-1 activity or AM proliferation. The combined effects of IL-4 and SP-A on the mTORC1 and GSK3 branches of PI3K-Akt signaling contribute to increased AM proliferation and alternative activation. Consistent with mTORC1 activation, SP-A+IL-4 synergistically increased mitochondrial respiration and glycolysis in AMs. In addition, SP-A+IL-4-mediated PKCζ signaling seems to intersect PI3K activation with STAT6 phosphorylation, increasing alternative activation of IL-4-stimulated macrophages.
